DNAH8: pathway-derived functional interactions
Reactome functional interaction network. Organism: Homo sapiens.

- DNAH8 is functionally linked, without direction, to [same complex, shared input] CLIP1, DCTN2, DCTN3, DCTN6, PAFAH1B1.
- DNAH8 is functionally linked, without direction, to [same complex] DCTN1, HAP1, HTT, TUBB, TUBB1, TUBB2A, TUBB2B, TUBB3, TUBB4A, TUBB4B, TUBB6, TUBB8.